L-tyrosine biosynthesis II (MetaCyc pathway; reactions matched in BKMS-react)

1. Chorismate = prephenate
   enzyme: chorismate mutase (EC 5.4.99.5) [Saccharomyces cerevisiae S288C ARO7; Escherichia coli K-12 pheA, tyrA; Arabidopsis thaliana CM1, CM2, CM3; Bacillus subtilis subsp. subtilis str. 168 aroA, aroH]
   note: natural substrates
   ids: KEGG R01715; MetaCyc CHORISMATEMUT-RXN; SABIO-RK 1827; BRENDA BR252
2. L-arogenate + NADP+ = L-tyrosine + NADPH + CO2 + H+
   enzyme: prephenate dehydrogenase (NADP+) (EC 1.3.1.13) [Saccharomyces cerevisiae S288C TYR1]; arogenate dehydrogenase (EC 1.3.1.43); arogenate dehydrogenase (NADP+) (EC 1.3.1.78) [Arabidopsis thaliana TYRAAT1, TYRAAT2]; arogenate dehydrogenase [NAD(P)+] (EC 1.3.1.79)
   note: NAD+ (ec 1.3.1.79, see R00732); natural substrates
   ids: KEGG R00733; MetaCyc RXN-14476,RXN-5682; SABIO-RK 1096; BRENDA BR48485
3. L-arogenate + oxaloacetate = prephenate + L-aspartate
   enzyme: aspartate transaminase (EC 2.6.1.1) [Homo sapiens GOT1L1, GOT1, GOT2; Mus musculus Got1l1, Got1, Got2; Saccharomyces cerevisiae S288C AAT2, AAT1; Escherichia coli K-12 aspC; Arabidopsis thaliana ASP1, ASP2, ASP3, ASP4, ASP5, PAT; Bacillus subtilis subsp. subtilis str. 168 aspB, yhdR]; aromatic-amino-acid transaminase (EC 2.6.1.57) [Saccharomyces cerevisiae S288C ARO8, ARO9; Escherichia coli K-12 tyrB]; aspartate-prephenate aminotransferase (EC 2.6.1.78) [Arabidopsis thaliana PAT]; glutamate-prephenate aminotransferase (EC 2.6.1.79) [Arabidopsis thaliana PAT]
   note: natural substrates
   ids: KEGG R01731; MetaCyc PREPHENATE-ASP-TRANSAMINE-RXN; SABIO-RK 1841; BRENDA BR48629
4. L-arogenate + 2-oxoglutarate = prephenate + L-glutamate
   enzyme: aspartate transaminase (EC 2.6.1.1) [Homo sapiens GOT1L1, GOT1, GOT2; Mus musculus Got1l1, Got1, Got2; Saccharomyces cerevisiae S288C AAT2, AAT1; Escherichia coli K-12 aspC; Arabidopsis thaliana ASP1, ASP2, ASP3, ASP4, ASP5, PAT; Bacillus subtilis subsp. subtilis str. 168 aspB, yhdR]; aromatic-amino-acid transaminase (EC 2.6.1.57) [Saccharomyces cerevisiae S288C ARO8, ARO9; Escherichia coli K-12 tyrB]; aspartate-prephenate aminotransferase (EC 2.6.1.78) [Arabidopsis thaliana PAT]; glutamate-prephenate aminotransferase (EC 2.6.1.79) [Arabidopsis thaliana PAT]
   note: natural substrates
   ids: KEGG R07276; MetaCyc PREPHENATE-TRANSAMINE-RXN; SABIO-RK 9205; BRENDA BR48630
Gene names in square brackets are Swiss-Prot proteins with that EC number.